# SRPK2
Organism: Homo sapiens
Identifier: P78362
Protein name: SRSF protein kinase 2

Regulation collected from pathway and interaction resources:
1. APP (Amyloid-beta precursor protein) acts on SRPK2 [HINT, REACH, Sparser; PMID 21832049, 35914814, 28826672]
2. RPS6KB1 (Ribosomal protein S6 kinase beta-1) activates SRPK2 [PhosphoSite, REACH, RLIMS-P, SIGNOR, Sparser; PMID 29153836, 33808326]
3. YWHAB (14-3-3 protein beta/alpha) inhibits SRPK2 [HINT, SIGNOR; PMID 19592491, 23602568]
4. AKT1 (RAC-alpha serine/threonine-protein kinase) activates SRPK2 [HPRD, PhosphoSite, SIGNOR, dbPTM, iPTMnet; PMID 19592491]
5. CSNK1A1 (Casein kinase I isoform alpha) activates SRPK2 [PhosphoSite, SIGNOR; PMID 29153836]
6. MAP3K1 (Mitogen-activated protein kinase kinase kinase 1) acts on SRPK2 [Kinexus; PMID 11971971]
7. Signalling regulators without a cited paper, each acts on SRPK2: ATM [SPIKE]
8. AR (Androgen receptor) regulates transcription of SRPK2 [HTRIdb; PMID 20610535]
9. CREB1 (Cyclic AMP-responsive element-binding protein 1) induces transcription of SRPK2 [TFactS; PMID 14973073]
10. FOXP3 (Forkhead box protein P3) regulates transcription of SRPK2 [HTRIdb; PMID 20554955]
11. Phosphorylation at Thr492 by AKT1 [PhosphoSite, SIGNOR, dbPTM; PMID 19592491]
12. Phosphorylation at Ser494 by RPS6KB1 [PhosphoSite, REACH, RLIMS-P, SIGNOR, Sparser; PMID 29153836, 33808326]; SRPK2 [PhosphoSite]
13. Phosphorylation at Ser497 by CSNK1A1 [PhosphoSite, SIGNOR; PMID 29153836]
14. Phosphorylation at Thr503 by AKT1 [HPRD, PhosphoSite]
15. Binding partners, no direction known: ARGLU1 [HINT, InnateDB, IntAct, Lit-BM-17; PMID 23602568, 33961781, 22365833]; ARL6IP4 [HINT, InnateDB, IntAct; PMID 23602568, 32707033]; CLK3 [HINT, IntAct; PMID 23602568, 32707033, 33961781, 34133714, 25416956]; DDX21 [HINT, IntAct, Lit-BM-17; PMID 23602568, 33961781, 26167880]; DDX46 [HINT, IntAct, Lit-BM-17; PMID 32707033, 33961781, 22365833, 23602568, 26167880]; DHX8 [HINT, InnateDB; PMID 23602568, 33961781]; FXR2 [HINT, IntAct; PMID 32707033, 34133714, 25416956]; LUC7L [HINT, InnateDB, IntAct; PMID 23602568, 32707033, 33961781, 34133714]; LUC7L2 [HINT, InnateDB, IntAct; PMID 23602568, 32707033, 33961781, 34133714]; MMTAG2 [HINT, IntAct; PMID 23602568, 32707033, 34133714]; NSRP1 [HINT, InnateDB; PMID 23602568, 35271311]; PRPF38A [HINT, InnateDB, IntAct, Lit-BM-17; PMID 23602568, 32707033, 33961781, 34133714, 22365833, 25416956, 26167880]; RBM23 [HINT, InnateDB, IntAct, Lit-BM-17; PMID 23602568, 33961781, 22365833]; RBM39 [HINT, InnateDB, IntAct, Lit-BM-17; PMID 23602568, 32707033, 33961781, 35271311, 22365833, 25416956, 26167880]; RNPS1 [HINT, HuRI, IntAct, Lit-BM-17, SPIKE; PMID 17353931, 32707033, 33961781, 22365833, 32296183, 17145710]; RSRC1 [HINT, InnateDB, IntAct; PMID 23602568, 33961781]; RSRC2 [HINT, InnateDB, IntAct; PMID 23602568, 33961781]; SNIP1 [HuRI, IntAct, Lit-BM-17; PMID 22365833, 32296183, 26167880]; SNRNP27 [HINT, IntAct, Lit-BM-17; PMID 23602568, 34133714, 22365833, 25416956]; SNRNP70 [HINT, InnateDB, IntAct, Lit-BM-17; PMID 23602568, 32707033, 33961781, 9472028, 22365833, 26167880]; SREK1 [HINT, InnateDB, IntAct; PMID 23602568, 32707033, 33961781]; SRPK1 [HINT, IntAct; PMID 21157427, 32707033, 33961781]; SRRM1 [HINT, IntAct, Lit-BM-17; PMID 23602568, 32707033, 33961781, 26167880]; SRSF10 [HINT, InnateDB, IntAct; PMID 23602568, 32707033, 33961781]; SRSF11 [HINT, HuRI; PMID 32707033, 33961781, 34133714]; SRSF12 [HINT, InnateDB; PMID 23602568, 33961781, 34133714]; SRSF3 [HINT, InnateDB; PMID 23602568, 33961781, 9472028]; SRSF5 [HINT, IntAct; PMID 23602568, 32707033, 33961781, 9472028]; SRSF7 [HINT, InnateDB, IntAct; PMID 23602568, 33961781]; SRSF8 [HINT, HuRI, InnateDB, IntAct; PMID 23602568, 33961781, 34133714]
16. Binding partners, no direction known: TRA2A [HINT, InnateDB, IntAct; PMID 23602568, 32707033, 33961781]; TRA2B [HINT, HuRI, InnateDB, IntAct; PMID 23602568, 32707033, 32296183]; U2AF1 [HINT, IntAct, Lit-BM-17; PMID 23602568, 33961781, 34133714, 22365833, 25416956]; YTHDC1 [HINT, IntAct, Lit-BM-17; PMID 23602568, 32707033, 33961781]; ZRSR2 [HINT, HuRI, InnateDB, IntAct; PMID 23602568, 33961781, 34133714, 25416956, 32296183]; ZSCAN9 [HuRI, IntAct; PMID 25416956, 32296183]

Intercellular roles and location: intracellular, receptor